Pathway figure: Putative blue light signaling pathway in M
Paper: The molecular mechanisms of Monascus purpureus M9 responses to blue light based on the transcriptome analysis. Di Chen, et al. Sci Rep. 2017;7:5537. PMC5514072, Figure 5
Automatic matches of the figure's words to Homo sapiens gene names (unchecked): MAPK3, MAPK11, MAPK9, PRKCI, MAPK14, MAPK1, PLCD3, MAPK10, MAPK13, PRKCH, TF, PLCB1, PRKCZ, MAPK12, PRKD3, PRKCA, PRKCQ, PRKCG, PLCZ1, MAPK8, PLCE1, PRKCE, PLCB2, PLCB3, PLCD1, KRIT1, TNFSF14, PLCD4, PRKCB, PRKCD, PLCG2, PLCB4, PLCG1

Caption: A putative blue light signaling pathway in M. purpureus M9. Red and blue arrows indicate inhibition and activation, respectively. Blue light activates the IP3-DAG signaling pathway in M9 while inhibiting the MAPK signaling pathway. Phosphatidylinositol 4, 5 bisphosphate (PIP2), located on cell membrane, was degraded by1-phosphatidylinositol 4, 5-bisphosphate phosphodiesterase (PLC), and liberated to inositol 1, 4, 5 trisphosphate (IP3) and diacylglycerol (DAG).The IP3-DAG pathway regulates the intracellular Ca2+ concentration; the MAPK signaling pathway is associated with development and secondary metabolism in many fungi. Genes encoding transcription factors (TFs) and target proteins (TP) are also regulated by the two signaling pathways above. Exposure to B15 conditions slowed primary metabolism, development and reproduction in M9 while enhancing secondary metabolism such as pigment biosynthesis.
